Linagliptin in Combination With Metformin Ameliorates Diabetic Osteoporosis Through Modulating BMP-2 and Sclerostin in the High-Fat Diet Fed C57BL/6 Mice
Linagliptin in Combination With Metformin Ameliorates Diabetic Osteoporosis Through Modulating BMP-2 and Sclerostin in the High-Fat Diet Fed C57BL/6 Mice. Nikita Nirwan, et al. Front Endocrinol (Lausanne). 2022;13:944323. PMC9343600, F11

Schematic representation of the probable mechanistic explanation behind the bone protective effect of linagliptin and metformin in a high-fat diet (HFD) induced diabetic osteoporosis. HFD-induced type 2 diabetes mellitus which is characterized by hyperglycemia and insulin resistance blocks the AMPK pathway, inhibits BMP-2 production, Smad phosphorylation, and bone forming RunX2 gene expression. This results in the alteration of downstream biomarkers including RANKL/OPG, ALP, and OCN which subsequently inhibits bone formation. Another pathway is the hyperglycemia upregulated DPP-4 enzyme which reduces incretins thereby increasing the production of bone marrow adipose tissue which further upregulates pro-inflammatory cytokines and sclerostin, which subsequently inactivates the Wnt signaling pathway. Inactivated Wnt pathway and adipocyte-induced PPARϒ overexpression increase bone resorption by altering bone turnover markers like RANKL/OPG, ALP, TRAP, and OCN. HFD-induced high leptin levels also cause adipocyte formation and reduced bone formation. Treatment with linagliptin (DPP-4 inhibitor) and its combination with metformin mitigate hyperglycemia and leptin production while increasing incretins and bone formation. This is possibly achieved via activating AMPK and Wnt pathways as confirmed by increased BMP-2 expression and reduced sclerostin respectively. L, Linagliptin; M, Metformin; DPP-4, Dipeptidyl peptidase-4; Wnt, Wingless and Int. protein; AMPK, AMP-activated protein kinase; BMP-2, Bone morphogenetic protein; RunX-2, Runt related transcription factor 2; RANKL/OPG, Receptor activator of nuclear factor kappa-B ligand/Osteoprotegerin; ALP, Alkaline phosphatase; TRAP, Tartrate Resistant Acid Phosphatase; OCN, Osteocalcin; PPARϒ, Peroxisome proliferators–activated receptor γ; GLP, Glucagon-like peptide; GIP, Gastric inhibitory polypeptide; TNF-α, Tumor Necrosis Factor-alpha, IL-6, Interleukins-6, IL-β, Interleukins.

Possible Homo sapiens genes, matched automatically to the figure's text: BMP2, RUNX2, IL6, DPP4, GIP, 100187907, JAK2, STAT3
